MNXR171250: mutansucrase

Reaction: [(1->3)-alpha-D-glucosyl](n) (MNXM1088791) + sucrose (MNXM1104180) = [(1->3)-alpha-D-glucosyl](n+1) (MNXM1088792) + D-fructose (MNXM1363862)
Not balanced or not checked.
EC numbers: 2.4.1.372 (mutansucrase)

The same reaction in each source database:
- Rhea 59092: [(1->3)-alpha-D-glucosyl](n) + sucrose = [(1->3)-alpha-D-glucosyl](n+1) + D-fructose
